MNXR121019: reaction in the MetaNetX namespace

Reaction: NADH (MNXM10) + 2-carboxyethyl-CoM (MNXM163651) + 2 H(+) (MNXM1) = 2-oxoethyl-CoM (MNXM163659) + NAD(+) (MNXM8) + H2O (WATER)
Mass and charge balanced.
Compounds:
- NADH (MNXM10; chebi:57945), C21H27N7O14P2, charge -2, SMILES NC(=O)C1=CN([C@@H]2O[C@H](COP(=O)([O-])OP(=O)([O-])OC[C@H]3O[C@@H](N4C=NC5=C4N=CN=C5N)[C@H](O)[C@@H]3O)[C@@H](O)[C@H]2O)C=CC1
- 2-carboxyethyl-CoM (MNXM163651; metacycM:CPD-19008), C4H6O5S2, charge -2, SMILES O=C([O-])CSCCS(=O)(=O)[O-]
- H(+) (MNXM1; mnx:PROTON), H, charge 1, SMILES [H+]
- 2-oxoethyl-CoM (MNXM163659; metacycM:CPD-19007), C4H7O4S2, charge -1, SMILES O=CCSCCS(=O)(=O)[O-]
- NAD(+) (MNXM8; chebi:57540), C21H26N7O14P2, charge -1, SMILES NC(=O)C1=CC=C[N+]([C@@H]2O[C@H](COP(=O)([O-])OP(=O)([O-])OC[C@H]3O[C@@H](N4C=NC5=C4N=CN=C5N)[C@H](O)[C@@H]3O)[C@@H](O)[C@H]2O)=C1
- H2O (WATER; mnx:WATER), H2O, charge 0, SMILES [H]O[H]

The same reaction in each source database:
- MetaCyc RXN-17587: 2-oxoethyl-CoM + H2O + NAD+ => 2-carboxyethyl-CoM + NADH + 2 H+
- ModelSEED rxn43879: H2O + NAD + 2-oxoethyl-CoM = NADH + 2 H+ + 2-carboxyethyl-CoM
